2,2-Dichloroacetaldehyde (cpd10555) in ModelSEED biochemistry

formula C2H2Cl2O, charge 0, mass 112.0; SMILES O=CC(Cl)Cl; InChIKey NWQWQKUXRJYXFH-UHFFFAOYSA-N

KEGG C14858

Formed in:
- NADPH + O2 + H+ + Vinylidene chloride => H2O + NADP + 2,2-Dichloroacetaldehyde (rxn04891, EC 1.14.14.1)
- 2,2-Dichloro-1,1-ethanediol => H2O + 2,2-Dichloroacetaldehyde (rxn04898)
Consumed in:
- GSH + 2,2-Dichloroacetaldehyde <=> S-(2,2-Dichloro-1-hydroxy)ethyl glutathione (rxn04894, EC 2.5.1.18)